DNA-directed RNA polymerase III subunit RPC6 (gene POLR3F, UniProt Q9H1D9, HMDBP11926); also called RNA polymerase III subunit C6, DNA-directed RNA polymerase III subunit F, RNA polymerase III 39 kDa subunit, RPC39

Organism: Homo sapiens
Specific function: DNA-dependent RNA polymerase catalyzes the transcription of DNA into RNA using the four ribonucleoside triphosphates as substrates. Specific peripheric component of RNA polymerase III which synthesizes small RNAs, such as 5S rRNA and tRNAs. May direct RNA Pol III binding to the TFIIIB-DNA complex. Plays a key role in sensing and limiting infection by intracellular bacteria and DNA viruses. Acts as nuclear and cytosolic DNA sensor involved in innate immune response. Can sense non-self dsDNA that serves as template for transcription into dsRNA. The non-self RNA polymerase III transcripts, such as Epstein-Barr virus-encoded RNAs (EBERs) induce type I interferon and NF- Kappa-B through the RIG-I pathway.

Reactions
reaction R00435 (experimental data)
reaction R00441 (experimental data)
reaction R00442 (experimental data)
reaction R00443 (experimental data)

Pathways
Cytosolic DNA-sensing pathway (map04623); Epstein-Barr virus infection (map05169); Purine metabolism (map00230); Pyrimidine metabolism (map00240); RNA polymerase (map03020)

Associated metabolites
Adenosine triphosphate; Pyrophosphate; Guanosine triphosphate; Cytidine triphosphate; Uridine triphosphate

Gene Ontology
Biological process: transcription elongation from RNA polymerase III promoter; positive regulation of interferon-beta production; termination of RNA polymerase III transcription; positive regulation of innate immune response; innate immune response; defense response to virus; regulation of transcription from RNA polymerase III promoter
Cellular component: DNA-directed RNA polymerase III complex
Molecular function: DNA binding; DNA-directed RNA polymerase activity